Caption: Simplified schematic presentation of enzymes involved in estrogen biosynthesis and metabolism. CYP1A1 and CYP1B1 are also involved in metabolism of environmental chemicals. 17β-Estradiol can be metabolised into the hydroxylated catecholestrogens, 2-OHE2 and 4-OHE2 by CYP1A1 and CYP1B1, respectively. These catecholestrogens can be cleared via the methylation pathway catalysed by COMT. Alternatively the 4-OHE2 can be oxidised into the semiquinone, which can undergo non-enzymatic conversion to its quinone generating superoxide radical. E2: 17β-estradiol; 2-OHE2: 2-hydroxyestradiol; 4-OHE2: 4-hydroxyestradiol; COMT: catechol-O-methyl transferase.
Paper: Polymorphisms in Phase I and Phase II genes and breast cancer risk and relations to persistent organic pollutant exposure: a case–control study in Inuit women. Mandana Ghisari, et al. Environ Health. 2014;13:19-19. PMC4234380, F1
Pathway figure: Simplified schematic presentation of enzymes involved in estrogen biosynthesis and metabolism
